RHEA:47120: docosanoate + glycine = N-docosanoylglycine + H2O

Participants:
- docosanoate [behenate]: CHEBI:23858; formula C22H43O2, charge -1; SMILES CCCCCCCCCCCCCCCCCCCCCC(=O)[O-]
- glycine [glycine zwitterion]: CHEBI:57305; formula C2H5NO2, charge 0; SMILES [NH3+]CC(=O)[O-]
- N-docosanoylglycine [N-docosanoylglycinate]: CHEBI:87410; formula C24H46NO3, charge -1; SMILES CCCCCCCCCCCCCCCCCCCCCC(=O)NCC(=O)[O-]
- H2O [water]: CHEBI:15377; formula H2O, charge 0; SMILES O
Reaction SMILES (left to right): CCCCCCCCCCCCCCCCCCCCCC(=O)[O-].[NH3+]CC(=O)[O-]>>CCCCCCCCCCCCCCCCCCCCCC(=O)NCC(=O)[O-].[H]O[H]
Status: approved, chemically balanced.
